clebopride
Homo sapiens, Comparative Toxicogenomics Database, MeSH C014417

Clebopride results in decreased activity of protein:
- KCNH2 (PMID 28551711)

Interactions in context:
- clebopride inhibits the reaction [SLC22A2 protein results in increased uptake of 4-(4-dimethylaminostyryl)-1-methylpyridinium] (PMID 21599003)
